GlcT regulon
Bacillus subtilis 168, DBTBS 4.1

essential for the expression of the ptsGHI operon

Regulator gene: transcriptional antiterminator (BglG family)
Positions: relative to the transcription start

Activated targets (1):
Operon ptsGHI
  - ptsG, phosphotransferase system (PTS) glucose-specific enzyme IICBA component: Bachem S, et al. (1998): DB
